# EWSR1-FLI1 fusion to transcriptional activation
KEGG network element N00133, Homo sapiens
Type: Variant

[Definition]
EWSR1-FLI1 => (IGF1,MYC,ID2)

[Steps]
(1) EWSR1-FLI1 (FLI1*) induces expression of (IGF1,MYC,ID2).

[Variants]
2313v1 (EWSR1-FLI1)  EWSR1-FLI1 fusion

[Genes]
FLI1; Fli-1 proto-oncogene, ETS transcription factor (GeneID 2313)
IGF1; insulin like growth factor 1 (GeneID 3479)
MYC; MYC proto-oncogene, bHLH transcription factor (GeneID 4609)
ID2; inhibitor of DNA binding 2, HLH protein (GeneID 3398)

[Network maps]
Transcription (cancer) (nt06240)

[Diseases]
Ewing sarcoma (H00035)

[References]
Ordonez JL et al. Advances in Ewing's sarcoma research: where are we now and what lies ahead? Cancer Res 69:7140-50 (2009) doi:10.1158/0008-5472.CAN-08-4041
Riggi N and Stamenkovic I. The Biology of Ewing sarcoma. Cancer Lett 254:1-10 (2007) doi:10.1016/j.canlet.2006.12.009
Jedlicka P. Ewing Sarcoma, an enigmatic malignancy of likely progenitor cell origin, driven by transcription factor oncogenic fusions. Int J Clin Exp Pathol 3:338-47 (2010)
Cironi L et al. IGF1 is a common target gene of Ewing's sarcoma fusion proteins in mesenchymal progenitor cells. PLoS One 3:e2634 (2008) doi:10.1371/journal.pone.0002634
Fukuma M et al. Upregulation of Id2, an oncogenic helix-loop-helix protein, is mediated by the chimeric EWS/ets protein in Ewing sarcoma. Oncogene 22:1-9 (2003) doi:10.1038/sj.onc.1206055
Aman P. Fusion oncogenes in tumor development. Semin Cancer Biol 15:236-43 (2005) doi:10.1016/j.semcancer.2005.01.009
